MNXR121965: reaction in the MetaNetX namespace

Reaction: Gibberellin A4 (MNXM1364183) + 2 CO2 (MNXM13) + H(+) (MNXM1) + succinate (MNXM25) + NADPH (MNXM738702) = 2-oxoglutarate (MNXM1368744) + gibberellin A36 (MNXM3999) + NADP(+) (MNXM5) + O2 (MNXM735438)
Mass and charge balanced.
Compounds:
- Gibberellin A4 (MNXM1364183; keggC:C11864), C19H24O5, charge 0, SMILES C=C1C[C@]23C[C@H]1CC[C@H]2[C@@]12CC[C@H](O)[C@](C)(C(=O)O1)[C@H]2[C@@H]3C(=O)O
- CO2 (MNXM13; chebi:16526), CO2, charge 0, SMILES O=C=O
- H(+) (MNXM1; mnx:PROTON), H, charge 1, SMILES [H+]
- succinate (MNXM25; chebi:30031), C4H4O4, charge -2, SMILES O=C([O-])CCC(=O)[O-]
- NADPH (MNXM738702; chebi:57783), C21H26N7O17P3, charge -4, SMILES NC(=O)C1=CN([C@@H]2O[C@H](COP(=O)([O-])OP(=O)([O-])OC[C@H]3O[C@@H](N4C=NC5=C4N=CN=C5N)[C@H](OP(=O)([O-])[O-])[C@@H]3O)[C@@H](O)[C@H]2O)C=CC1
- 2-oxoglutarate (MNXM1368744; chebi:16810), C5H4O5, charge -2, SMILES O=C([O-])CCC(=O)C(=O)[O-]
- gibberellin A36 (MNXM3999; chebi:29595), C20H26O6, charge 0, SMILES C=C1C[C@]23C[C@H]1CC[C@H]2[C@]1(C=O)CC[C@H](O)[C@@](C)(C(=O)O)[C@H]1[C@@H]3C(=O)O
- NADP(+) (MNXM5; chebi:58349), C21H25N7O17P3, charge -3, SMILES NC(=O)C1=CC=C[N+]([C@@H]2O[C@H](COP(=O)([O-])OP(=O)([O-])OC[C@H]3O[C@@H](N4C=NC5=C4N=CN=C5N)[C@H](OP(=O)([O-])[O-])[C@@H]3O)[C@@H](O)[C@H]2O)=C1
- O2 (MNXM735438; chebi:15379), O2, charge 0, SMILES O=O
EC numbers: 1.14.11

The same reaction in each source database:
- MetaCyc RXN-7591: gibberellin A36 + dioxygen + 2-oxoglutarate + NADP+ => gibberellin A4 + succinate + 2 CO2 + NADPH
- ModelSEED rxn43642: NADP + O2 + 2-Oxoglutarate + Gibberellin A36 = NADPH + 2 CO2 + Succinate + Gibberellin A4
